2-deoxy-D-ribose 1-phosphate degradation in Mycobacterium tuberculosis (strain CDC 1551 / Oshkosh)

Class: Carbohydrate degradation

Sub-pathway: D-glyceraldehyde 3-phosphate and acetaldehyde from 2-deoxy-alpha-D-ribose 1-phosphate
Step 2 of 2: Deoxyribose-phosphate aldolase, gene deoC (MT0496), UniProt P9WP02, EC 4.1.2.4
  2-deoxy-D-ribose 5-phosphate = D-glyceraldehyde 3-phosphate + acetaldehyde [RHEA:12821]
  Location: Cytoplasm
  Evidence for the pathway: by sequence model
